Cellobiose-1,5-lactone (cpd00801) in ModelSEED biochemistry

formula C12H20O11, charge 0, mass 340.0; SMILES O=C1O[C@H](CO)[C@@H](O[C@@H]2O[C@H](CO)[C@@H](O)[C@H](O)[C@H]2O)[C@H](O)[C@H]1O; InChIKey FSICMNGKCHFHGP-ZNLUKOTNSA-N

Synonyms: Cellobiono-1,5-lactone; Cellobionolactone; D-cellobiono-1,5-lactone; beta-D-glucopyranosyl-(1->4)-D-glucono-1,5-lactone; cellobiono-1,5-lactone

KEGG C01093; MetaCyc CPD-379; ChEBI 17863

Formed in:
- O2 + CELB => H2O2 + Cellobiose-1,5-lactone (rxn01050, EC 1.1.99.18)
- CELB + Chinone => Quinol + Cellobiose-1,5-lactone (rxn01700, EC 1.1.99.18)
- CELB + A <=> Cellobiose-1,5-lactone + AH2 (rxn06001, EC 1.1.99.18)
- O2 + alpha-Cellobiose => H2O2 + Cellobiose-1,5-lactone (rxn15197, EC 1.1.99.18)
- O2 + beta-Cellobiose => H2O2 + Cellobiose-1,5-lactone (rxn15198, EC 1.1.99.18)
- alpha-Cellobiose + A <=> Cellobiose-1,5-lactone + AH2 (rxn15199, EC 1.1.99.18)
- beta-Cellobiose + A <=> Cellobiose-1,5-lactone + AH2 (rxn15200, EC 1.1.99.18)
- alpha-Cellobiose + C15602 <=> Cellobiose-1,5-lactone + p-Hydroquinone (rxn15322, EC 1.1.99.18)
- beta-Cellobiose + C15602 <=> Cellobiose-1,5-lactone + p-Hydroquinone (rxn15323, EC 1.1.99.18)
- beta-Cellobiose + Acceptor <=> Cellobiose-1,5-lactone + Donor-H2 (rxn19278, EC 1.1.99.18)
- CELB + C15602 <=> Cellobiose-1,5-lactone + p-Hydroquinone (rxn39336)
- CELB + Sulfur-Acceptors <=> 2 H+ + Cellobiose-1,5-lactone + Donor-H2 (rxn49551)
Consumed in:
- H2O + Cellobiose-1,5-lactone <=> H+ + 4-O-beta-D-glucopyranosyl-D-gluconate (rxn54643)